Caption: Schematic diagram showing Idi–CrtE (isopentenyl diphosphate isomerase-Geranylgeranyl diphosphate synthase) enzyme assembly. (a) Pathway of carotenoid synthesis in bacterial cells. (b) Idi–CrtE enzyme assembly using the RIAD–RIDD peptide enhances carotenoid synthesis. For carotenoid synthesis, Idi and CrtE represent the limiting step between the upstream MEP pathway and the downstream carotenoid pathway. GA3P: D-glyceraldehyde 3-phosphate; PYR: pyruvate; MEP: 2-C-methyl-D-Erythritol-4phosphate; HMBPP: 1-hydroxy-2-methyl-2-(E)butenyl4-diphosphate; DXS: 1-deoxyxylulose-5-phosphate synthase; DXR: 1-deoxy-D-xylulose-5-phosphate reductoisomerase; MCT: 4-diphosphocytidyl-2-C-methyl-Derythritol synthase; HDS: 1-hydroxy-2-methyl-2-(E)-butenyl 4-diphosphate synthase; IPP: isopentenyl pyrophosphate; DMAPP: dimethylallyl pyrophosphate; GGPP: geranylgeranyl pyrophosphate.
Paper: Enzyme Assembly for Compartmentalized Metabolic Flux Control. Xueqin Lv, et al. Metabolites. 2020 Apr;10(4):125. PMC7241084, F1
Pathway figure: Schematic diagram showing Idi–CrtE (isopentenyl diphosphate isomerase-Geranylgeranyl diphosphate synthase) enzyme assembly
